# Astrocytes
Organism: Homo sapiens
Source: UniProt tissue, tissue

Members (28):
1. ABCA5, ALCAM, APLNR, APP, C1QTNF8, COL8A1, COL8A2, CR2, CSAD, CXCR4, ERVW-1, FAM171A1, GADL1, GPR183, GREM1, KIR3DL2, NDRG4, NOVA2, PARK7, PEG3, PIEZO1, POMGNT1, S100A16, SLC38A1, TLR3, ULK4, WDR73, ZMYND8